Eif4enif1 (MGI:MGI:1921453)
GO-CAM causal activity model. Organism: Mus musculus.

Annotated activities:
- Eif4enif1 has mRNA binding [PMID 25456498]
- Eif4enif1 acts causally upstream of or within negative regulation of neuron differentiation (occurs in cerebral cortex) [PMID 25456498]
- Eif4enif1 acts causally upstream of or within negative regulation of translation (occurs in cerebral cortex) [PMID 25456498]
- Eif4enif1 acts causally upstream of or within stem cell population maintenance (occurs in cerebral cortex) [PMID 25456498]
- Eif4enif1 has protein binding; input Eif4e [PMID 16343815]
- Eif4enif1 has protein binding; input Samd4b [PMID 26609159]
- Eif4enif1 has protein binding; input Smad2 [PMID 14651998]
- Eif4enif1 has protein binding; input Eif4e; occurs in cerebral cortex [PMID 25456498]
Other statements:
- Eif4enif1 (located in P-body) [PMID 25456498]
- Eif4enif1 (located in cytoplasm (part of cerebral cortex ventricular layer)) [PMID 25456498]
- Eif4enif1 (located in cytosol (part of germ cell of ovary; part of oocyte)) [PMID 16343815]
- Eif4enif1 (located in nucleus (part of ovary; part of granulosa cell)) [PMID 16343815]